Negative regulation of RAB43 function in Golgi organization by USP6NL (Human)
Organism: Homo sapiens
Type: Gene Ontology causal activity model
Gene products: RAB43, USP6NL

Steps, upstream to downstream:
1. GTPase activator activity, enabled by USP6NL [direct assay: PMID 17562788]
   input: RAB43 [PMID 17562788]
   occurs in: cytosol [PMID 17562788]
   part of: retrograde transport, plasma membrane to Golgi (part of regulation of Golgi organization) [PMID 17562788]
   directly negatively regulates (-) step 2 (RAB43 G protein activity) [direct assay: PMID 17562788]
2. G protein activity, enabled by RAB43 [mutant phenotype: PMID 17562788]
   occurs in: Golgi apparatus [PMID 17562788]
   part of: retrograde transport, plasma membrane to Golgi (part of regulation of Golgi organization) [PMID 17562788]